SLC35F5
Organism: Homo sapiens
Protein name: Solute carrier family 35 member F5

Ligands in cell-cell communication lists:
- Adenine: listed by MEBOCOST; metabolite transporter; PMID 33972798